alpha-glycerophosphoric acid
Danio rerio, Comparative Toxicogenomics Database, MeSH C029620

Effects on cell and tissue processes:
- [[chromic chloride results in increased abundance of Chromium] which affects lipid metabolic process] which results in decreased abundance of alpha-glycerophosphoric acid, in Embryo, Nonmammalian (PMID 36727205)
- [[Potassium Dichromate results in increased abundance of Chromium] which affects lipid metabolic process] which results in decreased abundance of alpha-glycerophosphoric acid, in Embryo, Nonmammalian (PMID 36727205)
- [Cadmium affects metabolic process] which results in increased abundance of alpha-glycerophosphoric acid, in Intestines (PMID 39288879)
- [[Cadmium co-treated with [Polypropylenes results in increased abundance of Microplastics]] affects metabolic process] which results in increased abundance of alpha-glycerophosphoric acid, in Intestines (PMID 39288879)
